linear gramicidin synthase LgrD
KEGG ortholog K28603
Symbol: lgrD
